A potential bypassing pathway by glucocorticoid receptor (GR) upregulation leading to antiandrogen resistance
Does increased expression of glucocorticoid receptor support application of antagonists to this receptor for the treatment of castration resistant prostate cancer?. Yukiyoshi Hirayama, et al. AME Med J. 2018 Jun;3:66. PMC6124673, F1

A potential bypassing pathway by glucocorticoid receptor (GR) upregulation leading to antiandrogen resistance. Blockade of androgen receptor (AR) by enzalutamide or abiraterone can lead to elevated GR expression which activates a subset of AR target genes as well as GR target genes causing tumor growth (red arrows). Combination with GR antagonist may overcome GR-driven resistance to antiandrogens.
